Pathway figure: MicroRNA function in Drosophila memory formation
Paper: MicroRNA function in Drosophila memory formation. Germain U. Busto, et al. Curr Opin Neurobiol. ;43:15-24. PMC5423858, F1
Text mining of the figure suggests these Drosophila melanogaster genes: ca, CaMKII, ago, Parp1, PolI, pasha, Ran
Text mining of the figure suggests these Homo sapiens genes: MECP2, POLL, POLI, RAN
Text mining of the figure suggests these Mus musculus genes: Mecp2, Poll, Pol1, Poli, Ran

Caption: MiR gene expression is regulated in ways similar to protein coding genes. Neuronal activity (depolarization, neurotrophins, sensory stimuli, etc.) can induce miR expression [,,]. MiR-132, for example, possesses a CRE sequence in its promoter allowing CREB to regulate its activity. The NMDA receptor, CaMKII and the MAPK-ERK pathway are known to control miR-132 expression although different upstream signaling pathways that may regulate other miR genes []. There are two miR biogenesis pathways in the nucleus, the canonical and the ‘miRtrons’ pathway. In the canonical pathway, RNA polymerase II transcribes miR genes into pri-miRs that are further processed into pre-miRs by the Pasha/Drosha microprocessor complex. In the miRtron pathway, miRs are spliced from introns by the spliceosome to pre-miRs. Exportin5 along with Ran-GTP actively transports pre-miRs to the cytoplasm. Dicer/Loquacious complex further processes the pre-miRs in the cytoplasm to mature duplexes - with a guide strand (miR) and its passenger (miR*). A member of the Argonaute family of proteins (Ago1 or Ago2 depending on the pathway) loads one of the strands into the miRISC complex (lower right corner). The complex includes the Gw182 protein and other auxiliary proteins such as dFmr1. This outcome leads to mRNA degradation or translational inhibition depending on the match quality of miR/mRNA hybrid. In rare cases (upper right corner), duplexes with a very high level of complementarity between strands are sorted to an alternative pathway using Dicer2, leading to mRNA degradation by Ago2 and inducing competition between the processing pathways []. Neural activity, genetic manipulations or disorders have been shown to positively or negatively influence the processing enzymes involved in miRNA biogenesis (grey squares with red and green arrows) [,,].
